# thiopurine S-methyltransferase
EC 2.1.1.67
Class: Transferases > Transferring one-carbon groups > Methyltransferases
Systematic name: S-adenosyl-L-methionine:thiopurine S-methyltransferase
Also called: mercaptopurine methyltransferase; thiopurine methyltransferase; 6-thiopurine transmethylase; TPMT

## Reaction
S-adenosyl-L-methionine + a thiopurine = S-adenosyl-L-homocysteine + a thiopurine S-methylether

## Reactions in KEGG
S-Adenosyl-L-methionine + Thiopurine <=> S-Adenosyl-L-homocysteine + 6-Methylmercaptopurine (R03701)
6-Mercaptopurine + S-Adenosyl-L-methionine <=> 6-Methylmercaptopurine + S-Adenosyl-L-homocysteine (R08236)
6-Thioinosine-5'-monophosphate + S-Adenosyl-L-methionine <=> 6-Methylthiopurine 5'-monophosphate ribonucleotide + S-Adenosyl-L-homocysteine (R08239)
6-Thioguanosine monophosphate + S-Adenosyl-L-methionine <=> 6-Methylthioguanosine monophosphate + S-Adenosyl-L-homocysteine (R08246)

## Substrates
S-adenosyl-L-methionine; thiopurine

## Products
S-adenosyl-L-homocysteine; thiopurine S-methylether

## Pathways
Drug metabolism - other enzymes (map00983)

## Comment
Also acts, more slowly, on thiopyrimidines and aromatic thiols. Not identical with EC 2.1.1.9 thiol S-methyltransferase.

## Orthologs
thiopurine S-methyltransferase (TPMT, tpmT, K00569): human TPMT

## History
EC 2.1.1.67 created 1984

## References
REMY CN. Metabolism of thiopyrimidines and thiopurines. S-Methylation with S-adenosylmethionine transmethylase and catabolism in mammalian tissues. J Biol Chem 238:1078-84 (1963) PMID:13981612
Woodson LC et al. Thiopurine methyltransferase. Aromatic thiol substrates and inhibition by benzoic acid derivatives. Mol Pharmacol 24:471-8 (1983) PMID:6633508
Woodson LC and Weinshilboum RM. Human kidney thiopurine methyltransferase. Purification and biochemical properties. Biochem Pharmacol 32:819-26 (1983) PMID:6838629
